# Corpus luteum
Organism: Homo sapiens
Source: UniProt tissue, tissue

Members (3):
1. HSD17B11, INSL3, KCND2